ASB9
Organism: Homo sapiens
Identifier: Q96DX5
Protein name: Ankyrin repeat and SOCS box protein 9

Regulation collected from pathway and interaction resources:
1. Binding partners, no direction known: CKM [HINT, HuRI, IntAct; PMID 33961781, 21516116, 25416956, 32296183]; CKMT1B [HINT, HuRI, IntAct; PMID 20302626, 33961781, 32296183]; CUL5 [HINT, Lit-BM-17; PMID 23806657, 33961781, 17148442, 20302626, 23837592, 24337577, 26186194]; ELOB [HINT, Lit-BM-17; PMID 23806657, 23837592, 32513959, 33961781, 20302626, 24337577]; ELOC [HINT, IntAct, Lit-BM-17; PMID 19159283, 23806657, 23837592, 32513959, 33961781, 20211142, 17148442, 20302626, 24337577, 26186194]; HIF1AN [BioGRID, HINT, HPRD, IntAct, SPIKE; PMID 36683111, 33961781, 16189514, 19060904, 31515488]

Intercellular roles and location: intracellular